Protein: KRAS (KRas proto-oncogene, GTPase)
Species: Homo sapiens
Database: PhosphoSitePlus regulatory sites
Protein type: G protein; G protein, monomeric; G protein, monomeric, Ras; Motility/polarity/chemotaxis; Oncoprotein
UniProt: P01116

Modified sites with a known effect (9):
- Y32 phosphorylation: QNHFVDEyDPTIEDS | domain Ras | function: molecular association, regulation; protein conformation; activity, inhibited; phosphorylation | process: signaling pathway regulation | protein binding: BRAF (disrupted) | note: regulates MAPK signaling | PMID 30644389; 34725361
- K42 sumoylation: TIEDSYRkQVVIDGE | function: phosphorylation | note: induces ERK phosphorylation | PMID 29435114
- Y64 phosphorylation: DTAGQEEySAMRDQY | domain Ras | function: molecular association, regulation; protein conformation; activity, inhibited; phosphorylation | process: cell growth, induced; signaling pathway regulation | protein binding: AGO2 (induced); BRAF (disrupted) | note: regulates MAPK signaling | PMID 26854235; 30644389; 34725361
- K104 acetylation: REQIKRVkDSEDVPM | domain Ras | function: molecular association, regulation; intracellular localization; enzymatic activity, inhibited; activity, inhibited; protein conformation | process: carcinogenesis, inhibited; apoptosis, induced; cell growth, inhibited; cell motility, inhibited | protein binding: RAF1 (disrupted) | note: hampered GEF binding, inhibition of NPIPA2, DUSP1 and IL6 expression in lung and ovarian cancer cells, reduced invasion; KRASmut, SIRT1 deletion or inhibitor increases apoptosis and improves the effects of chemotherapy | PMID 22711838; 23723075; 30792310; 33060649; 37779142
- K104 ubiquitylation: REQIKRVkDSEDVPM | domain Ras | function: protein conformation | note: preferred configurations/conformations while sampling a large conformational space, K104 has a minimal effect on RBD or CRD recognition.  ubiquitination at K104, but not K147, potentially affects both membrane reorientation and dimerization of KRAS | PMID 33929846
- K147 ubiquitylation: PFIETSAkTRQRVED | domain Ras | function: molecular association, regulation; enzymatic activity, induced | protein binding: RAF1 (disrupted); RASA1 (disrupted); RALGDS (disrupted); PIK3CG (disrupted) | note: Mant-?uorescence binding assay, enhanced (40-fold) binding to the CRAF RBD when bound to GDP | PMID 24030601; 29185849
- S181 phosphorylation: GKKKKKKsKTKCVIM | function: activity, induced; molecular association, regulation; intracellular localization; protein conformation; phosphorylation | process: cell differentiation, inhibited; apoptosis, altered; carcinogenesis, altered; cell motility, induced; cell growth, induced; cell adhesion, altered; transcription, altered | protein binding: RAF1 (disrupted); PDE6D (disrupted); RHOA (induced); Calmodulin (disrupted) | note: regulates a-E-catenin localization | PMID 16483930; 18182391; 18458061; 20802526; 25713064; 27791178; 34333552; 34551282
- K182 methylation: KKKKKKSkTKCVIM_ | function: protein degradation; molecular association, regulation; ubiquitination | process: carcinogenesis, inhibited; cell growth, inhibited; signaling pathway regulation | protein binding: RABGEF1 (induced) | note: inhibits RAS/MEK/ERK signaling | PMID 37682707
- K184 methylation: KKKKSKTkCVIM___ | function: protein degradation; molecular association, regulation; ubiquitination | process: carcinogenesis, inhibited; cell growth, inhibited; signaling pathway regulation | protein binding: RABGEF1 (induced) | note: inhibits RAS/MEK/ERK signaling | PMID 37682707
